Regulon: PrpR regulon
Species: Shewanella denitrificans OS217
Database: RegPrecise 3
Biological process: Methylcitrate utilization
Effector: 2-methylcitrate
Regulator family: GntR/Others
Regulator locus tag: Sden_1663
Regulog: PrpR - Shewanellaceae
Regulator type: Transcription factor
Regulation mode: repressor
Size: 5 genes in 1 operons
Method: comparative genomics reconstruction; positions are relative to the first gene's start codon

Regulated operons:
- prpR-prpB-prpC-acnD-prpF. Sites: TTTGTCGACAAT at -87 (score 5.5); ATTGTTGACCAT at -65 (score 4.5); ATTGTCGACAAC at -35 (score 5.4). Genes: prpR (Sden_1663): Propionate catabolism operon transcriptional regulator of GntR family; prpB (Sden_1664): Methylisocitrate lyase (EC 4.1.3.30); prpC (Sden_1665): 2-methylcitrate synthase (EC 2.3.3.5); acnD (Sden_1666): Aconitate hydratase, predicted 2-methylcitrate dehydratase FeS dependent (EC 4.2.1.79); prpF (Sden_1667): Aconitase accessory protein PrpF.
